MNXR110823: R07115

Reaction: S-(Formylmethyl)glutathione = thiodiacetic acid sulfoxide
Not balanced or not checked.
Compounds:
- S-(Formylmethyl)glutathione (MNXM1103518; chebi:34962), C12H19N3O7S, charge 0, SMILES N[C@@H](CCC(=O)N[C@@H](CSCC=O)C(=O)NCC(=O)O)C(=O)O
- thiodiacetic acid sulfoxide (MNXM87019; chebi:35013), C4H6O5S, charge 0, SMILES O=C(O)CS(=O)CC(=O)O

The same reaction in each source database:
- KEGG R07115: S-(Formylmethyl)glutathione <=> Thiodiacetic acid sulfoxide
- ModelSEED rxn04918 (R07115): S-(Formylmethyl)glutathione = Thiodiacetic acid sulfoxide
